Alogliptin Drug Metabolism (SMP0130806, PW132474)

Organism: Homo sapiens
Category: Metabolite Pathway / Metabolic

Summary:
Alogliptin is a drug that is not metabolized by the human body as determined by current research and biotransformer analysis. Alogliptin passes through the liver and is then excreted from the body mainly through the kidney.

Proteins:
Solute carrier organic anion transporter family member 1B1 (SLCO1B1, Q9Y6L6)

Compounds and other labels in the diagram:
Liver

References:
PMID 29126136, PMID 10358072, PMID 10601278, PMID 10644574